MNXR194384: reaction in the MetaNetX namespace

Reaction: berkeleytrione (MNXM103052) + 2 CO2 (MNXM13) + 2 succinate (MNXM25) + H2O (WATER) = preaustinoid A (MNXM108188) + 2 2-oxoglutarate (MNXM1368744) + 2 O2 (MNXM735438)
Mass and charge balanced.
Compounds:
- berkeleytrione (MNXM103052; chebi:69022), C26H34O7, charge 0, SMILES C=C1[C@@]2(C)C[C@H]3[C@@]4(C)C(=CC[C@]3(C)[C@]1(C(=O)OC)C(=O)[C@@](C)(O)C2=O)C(C)(C)C(=O)C[C@H]4O
- CO2 (MNXM13; chebi:16526), CO2, charge 0, SMILES O=C=O
- succinate (MNXM25; chebi:30031), C4H4O4, charge -2, SMILES O=C([O-])CCC(=O)[O-]
- H2O (WATER; mnx:WATER), H2O, charge 0, SMILES [H]O[H]
- preaustinoid A (MNXM108188; chebi:69023), C26H36O6, charge 0, SMILES C=C1[C@@]2(C)C[C@H]3[C@]4(C)CCC(=O)C(C)(C)[C@H]4CC[C@]3(C)[C@]1(C(=O)OC)C(=O)[C@@](C)(O)C2=O
- 2-oxoglutarate (MNXM1368744; chebi:16810), C5H4O5, charge -2, SMILES O=C([O-])CCC(=O)C(=O)[O-]
- O2 (MNXM735438; chebi:15379), O2, charge 0, SMILES O=O

The same reaction in each source database:
- Rhea 65192: preaustinoid A + 2 2-oxoglutarate + 2 O2 = berkeleytrione + 2 succinate + 2 CO2 + H2O
